# BRK1
Type: protein
Organism: Homo sapiens
Identifier: Q8WUW1
Protein name: Protein BRICK1

Curated causal relations that act on it:
NRF1 (Nuclear respiratory factor 1) represses the expression of BRK1 by transcriptional regulation (indirect).
  Evidence (PMID 23939472; Homo sapiens): We found that NRF-1 positively regulates FAM134C and ENOX1, but negatively regulates C3orf10 in human neuroblastoma IMR-32 cells and primary rat cortical neurons.